UDP-N-acetyl fucosamine (cpd17092) in ModelSEED biochemistry

formula C17H25N3O16P2, charge 0

Formed in:
- NADPH + H+ + UDP-N-acetyl-D-galactosamine <=> H2O + NADP + UDP-N-acetyl fucosamine (rxn13910)
Consumed in:
- Undecaprenylphosphate + UDP-N-acetyl fucosamine <=> UMP + Fuc2NAc-PP-Undecaprenyl (rxn13833)